MAEA: pathway-derived functional interactions
Reactome functional interaction network. Organism: Homo sapiens.

MAEA acts on [catalysis] LDHA, PKM, RPS27A, UBA52, UBB, UBC.
MAEA is functionally linked, without direction, to [same complex] ARMC8, GID4, GID8, MKLN1, RANBP9, RMND5A, RMND5B, WDR26.